alpha-hydroxyalprazolam
Homo sapiens, Comparative Toxicogenomics Database, MeSH C032318

Interactions in context:
- CYP3A4 protein affects the chemical synthesis of alpha-hydroxyalprazolam (PMID 12196913)
